OptFlux repository model iTZ479: Raffinose Metabolism
Organism: Thermotoga maritima MSB8
2 reactions and 2 genes.

reaction | equation | compartment | EC | gene rule | PMID
RAFH: raffinose hydrolyzing enzyme | H2O + Raffinose => D-Fructose + Melibiose | cytoplasm | 3.2.1.26 | TM_1414 | -
GALS3: a-galactosidase (melibiose) | H2O + Melibiose => D-Galactose + D-Glucose | cytoplasm | 3.2.1.22 | TM_1192 | -

Genes: TM_1192, TM_1414